Organism: Homo sapiens
Category: Metabolite Pathway / Drug Action

## Compounds and other labels in the diagram
Ampicillin

Pathway: Ampicillin Drug Metabolism Action Pathway (SMP0142872)